# SLC9A3
Type: protein
Organism: Homo sapiens
Identifier: P48764
Protein name: Sodium/hydrogen exchanger 3

Curated causal relations that act on it:
1. SGK1 (Serine/threonine-protein kinase Sgk1) up-regulates the activity of SLC9A3 by phosphorylation at Ser663 (TMRKRLEsFKSTKLG).
  Evidence (PMID 21054167; Homo sapiens): The NHE3 activation by SGK1 is dependent on their combined interaction with NHERF2 and then phosphorylation at S663 of NHE3 by SGK1 ( xref , xref ).
2. EGR1 (Early growth response protein 1) increases the expression of SLC9A3 by transcriptional regulation (indirect).
  Evidence (PMID 16464174; Drosophila melanogaster, SCHNEIDER-2 cell): Transcriptional stimulation of the human NHE3 promoter activity by PMA: PKC independence and involvement of the transcription factor EGR-1 Co-transfection of Sp1 or Sp3 into SL2 cells activated the NHE3-reporter constructs, suggesting that Sp1 and Sp3 act as positive regulators of the NHE3 expression. In addition, overexpression of EGR-1 was sufficient to transactivate the NHE3-reporter gene activity
3. SP1 (Transcription factor Sp1) increases the expression of SLC9A3 by transcriptional regulation (indirect).
  Evidence (PMID 16464174; Drosophila melanogaster, SCHNEIDER-2 cell): Co-transfection of Sp1 or Sp3 into SL2 cells activated the NHE3-reporter constructs, suggesting that Sp1 and Sp3 act as positive regulators of the NHE3 expression. In addition, overexpression of EGR-1 was sufficient to transactivate the NHE3-reporter gene activity
4. SP3 (Transcription factor Sp3) increases the expression of SLC9A3 by transcriptional regulation (indirect).
  Evidence (PMID 16464174; Drosophila melanogaster, SCHNEIDER-2 cell): Co-transfection of Sp1 or Sp3 into SL2 cells activated the NHE3-reporter constructs, suggesting that Sp1 and Sp3 act as positive regulators of the NHE3 expression. In addition, overexpression of EGR-1 was sufficient to transactivate the NHE3-reporter gene activity
5. AMPK (complex: PRKAB2, PRKAG1, PRKAA2, PRKAA1, PRKAG3, PRKAG2, PRKAB1) down-regulates the activity of SLC9A3 by phosphorylation at Ser555 (AEGERRGsLAFIRSP), Ser563 (LAFIRSPsTDNVVNV).
  Evidence (PMID 38047302; Homo sapiens, CACO-2 cell): AMPK activation by 5-aminoimidazole-4-carboxamide ribonucleoside (AICAR) phosphorylated NHE3 at S555. S555 is the primary site of phosphorylation by protein kinase A (PKA), but AMPK phosphorylated S555 independently of PKA. We conclude that AMPK activation inhibits NHE3 activity and NHE3 inhibition is associated with phosphorylation of NHE3 at S555 and S563.
6. MAST2 (Microtubule-associated serine/threonine-protein kinase 2) down-regulates the activity of SLC9A3 by phosphorylation.
  Evidence (PMID 16159897; Homo sapiens): Coexpression of MAST205 inhibits the activity of Na +/H+ exchanger NHE3. Consistent with these results, we found that MAST205 phosphorylated NHE3 under in vitro conditions.
7. PKA (protein family: PRKACA, PRKACG, PRKACB) down-regulates the activity of SLC9A3 by phosphorylation at Ser555 (AEGERRGsLAFIRSP).
  Evidence (PMID 38047302; Homo sapiens, CACO-2 cell): AMPK activation by 5-aminoimidazole-4-carboxamide ribonucleoside (AICAR) phosphorylated NHE3 at S555. S555 is the primary site of phosphorylation by protein kinase A (PKA), but AMPK phosphorylated S555 independently of PKA. We conclude that AMPK activation inhibits NHE3 activity and NHE3 inhibition is associated with phosphorylation of NHE3 at S555 and S563.
8. PRKG2 (cGMP-dependent protein kinase 2) down-regulates the activity of SLC9A3 by phosphorylation.
  Evidence (PMID 25480791; Homo sapiens): CGMP and cGKII increased NHE3 phosphorylation at three sites (rabbit Ser (554), Ser (607), and Ser (663), equivalent to mouse Ser (552), Ser (605), and Ser (659)), all of which had to be present at the same time for cGMP to inhibit NHE3. cGMP and cGKII rapidly inhibited NHE3, which was associated with reduced surface NHE3.